# Microvillus
Organism: Homo sapiens
Source: UniProt location, location

Members (23):
- ANKS4B, CALML4, CD302, CD44, ESPN, EZR, FSCN1, GRXCR1, ICAM2, MSN, MYO6, MYO7B, NHERF1, OTOP1, PLEKHG6, PODXL, RDX, SPEF1, SPN, TBC1D10A, TPRN, USH1C, VIL1